diphenylmethanol + NAD(+) = benzophenone + NADH + H(+)
Rhea reaction RHEA:64704

Participants:
- diphenylmethanol: CHEBI:156087; formula C13H12O, charge 0; SMILES OC(c1ccccc1)c1ccccc1
- NAD(+) [NAD(1−)]: CHEBI:57540; formula C21H26N7O14P2, charge -1; SMILES NC(=O)c1ccc[n+]([C@@H]2O[C@H](COP(=O)([O-])OP(=O)([O-])OC[C@H]3O[C@@H](n4cnc5c(N)ncnc54)[C@H](O)[C@@H]3O)[C@@H](O)[C@H]2O)c1
- benzophenone: CHEBI:41308; formula C13H10O, charge 0; SMILES O=C(c1ccccc1)c1ccccc1
- NADH [NADH(2−)]: CHEBI:57945; formula C21H27N7O14P2, charge -2; SMILES NC(=O)C1=CN([C@@H]2O[C@H](COP(=O)([O-])OP(=O)([O-])OC[C@H]3O[C@@H](n4cnc5c(N)ncnc54)[C@H](O)[C@@H]3O)[C@@H](O)[C@H]2O)C=CC1
- H(+) [hydron]: CHEBI:15378; formula H, charge 1; SMILES [H+]
Reaction SMILES (left to right): OC(C1=CC=CC=C1)C1=CC=CC=C1.NC(=O)C1=CC=C[N+]([C@@H]2O[C@H](COP(=O)([O-])OP(=O)([O-])OC[C@H]3O[C@@H](N4C=NC5=C4N=CN=C5N)[C@H](O)[C@@H]3O)[C@@H](O)[C@H]2O)=C1>>O=C(C1=CC=CC=C1)C1=CC=CC=C1.NC(=O)C1=CN([C@@H]2O[C@H](COP(=O)([O-])OP(=O)([O-])OC[C@H]3O[C@@H](N4C=NC5=C4N=CN=C5N)[C@H](O)[C@@H]3O)[C@@H](O)[C@H]2O)C=CC1.[H+]
Status: approved, chemically balanced.
Gene Ontology function: GO:0004022 alcohol dehydrogenase (NAD+) activity
Specific form of: a secondary alcohol + NAD(+) = a ketone + NADH + H(+) (RHEA:10740)

Literature: PMID:9660191
